Thyroxine
Salmo salar, Comparative Toxicogenomics Database, MeSH D013974

Thyroxine results in increased expression of mRNA:
- IGF1R, NR1I2, THRA (PMID 16764480)

Thyroxine results in decreased expression of mRNA:
- THRB, TSHB (PMID 16764480)

Thyroxine results in increased expression of protein:
- CYP3A (PMID 16764480)

Interactions in context:
- [Dichlorodiphenyl Dichloroethylene co-treated with Thyroxine] results in increased expression of CYP3A protein (PMID 16764480)
- [Dichlorodiphenyl Dichloroethylene co-treated with Thyroxine] results in increased expression of NR1I2 mRNA (PMID 16764480)
- [Dichlorodiphenyl Dichloroethylene co-treated with Thyroxine] results in increased expression of THRB mRNA (PMID 16764480)
- [Dichlorodiphenyl Dichloroethylene co-treated with Thyroxine] results in decreased expression of TSHB mRNA (PMID 16764480)
